ARHGEF10: pathway-derived functional interactions
Reactome functional interaction network. Organism: Homo sapiens.

ARHGEF10 acts on [activation, catalysis] RHOA.
ARHGEF10 acts on [catalysis] RHOB, RHOC.